1,2-Dihydroxybenzene-3,5-Disulfonic Acid Disodium Salt
Rattus norvegicus, Comparative Toxicogenomics Database, MeSH D014013

Interactions in context:
- 1,2-Dihydroxybenzene-3,5-Disulfonic Acid Disodium Salt inhibits the reaction [Glucose results in increased expression of AGT mRNA] (PMID 12130563)
- 1,2-Dihydroxybenzene-3,5-Disulfonic Acid Disodium Salt inhibits the reaction [Glucose results in increased expression of AGT protein] (PMID 12130563)
- [1,2-Dihydroxybenzene-3,5-Disulfonic Acid Disodium Salt co-treated with Doxorubicin] inhibits the reaction [9,10-Dimethyl-1,2-benzanthracene results in decreased expression of BECN1 protein] (PMID 39214269)
- 1,2-Dihydroxybenzene-3,5-Disulfonic Acid Disodium Salt inhibits the reaction [9,10-Dimethyl-1,2-benzanthracene results in decreased expression of BECN1 protein] (PMID 39214269)
- 1,2-Dihydroxybenzene-3,5-Disulfonic Acid Disodium Salt inhibits the reaction [9,10-Dimethyl-1,2-benzanthracene results in decreased expression of CASP3 protein] (PMID 39214269)
- 1,2-Dihydroxybenzene-3,5-Disulfonic Acid Disodium Salt promotes the reaction [Doxorubicin inhibits the reaction [9,10-Dimethyl-1,2-benzanthracene results in decreased expression of CASP3 protein]] (PMID 39214269)
- 1,2-Dihydroxybenzene-3,5-Disulfonic Acid Disodium Salt inhibits the reaction [9,10-Dimethyl-1,2-benzanthracene results in increased expression of CCND1 protein] (PMID 39214269)
- Doxorubicin promotes the reaction [1,2-Dihydroxybenzene-3,5-Disulfonic Acid Disodium Salt inhibits the reaction [9,10-Dimethyl-1,2-benzanthracene results in increased expression of CCND1 protein]] (PMID 39214269)
- [1,2-Dihydroxybenzene-3,5-Disulfonic Acid Disodium Salt co-treated with Doxorubicin] inhibits the reaction [9,10-Dimethyl-1,2-benzanthracene results in increased expression of HES1 protein] (PMID 39214269)
- 1,2-Dihydroxybenzene-3,5-Disulfonic Acid Disodium Salt inhibits the reaction [9,10-Dimethyl-1,2-benzanthracene results in increased expression of HES1 protein] (PMID 39214269)
- 1,2-Dihydroxybenzene-3,5-Disulfonic Acid Disodium Salt inhibits the reaction [Manganese inhibits the reaction [[Lipopolysaccharides co-treated with IFNG protein] results in increased abundance of Nitric Oxide]] (PMID 16488514)
- 1,2-Dihydroxybenzene-3,5-Disulfonic Acid Disodium Salt inhibits the reaction [Manganese promotes the reaction [[Lipopolysaccharides co-treated with IFNG protein] results in increased abundance of Free Radicals]] (PMID 16488514)
- 1,2-Dihydroxybenzene-3,5-Disulfonic Acid Disodium Salt inhibits the reaction [Manganese promotes the reaction [[Lipopolysaccharides co-treated with IFNG protein] results in increased expression of NOS2 mRNA]] (PMID 16488514)
- 1,2-Dihydroxybenzene-3,5-Disulfonic Acid Disodium Salt inhibits the reaction [Manganese promotes the reaction [[Lipopolysaccharides co-treated with IFNG protein] results in increased expression of TNF mRNA]] (PMID 16488514)
- 1,2-Dihydroxybenzene-3,5-Disulfonic Acid Disodium Salt inhibits the reaction [Manganese promotes the reaction [[Lipopolysaccharides co-treated with IFNG protein] results in increased expression of TNF protein]] (PMID 16488514)
- 1,2-Dihydroxybenzene-3,5-Disulfonic Acid Disodium Salt inhibits the reaction [9,10-Dimethyl-1,2-benzanthracene results in increased expression of JAG1 protein] (PMID 39214269)
- Doxorubicin promotes the reaction [1,2-Dihydroxybenzene-3,5-Disulfonic Acid Disodium Salt inhibits the reaction [9,10-Dimethyl-1,2-benzanthracene results in increased expression of JAG1 protein]] (PMID 39214269)
- 1,2-Dihydroxybenzene-3,5-Disulfonic Acid Disodium Salt inhibits the reaction [9,10-Dimethyl-1,2-benzanthracene results in increased expression of MKI67 protein] (PMID 39214269)
- Doxorubicin promotes the reaction [1,2-Dihydroxybenzene-3,5-Disulfonic Acid Disodium Salt inhibits the reaction [9,10-Dimethyl-1,2-benzanthracene results in increased expression of MKI67 protein]] (PMID 39214269)
- 1,2-Dihydroxybenzene-3,5-Disulfonic Acid Disodium Salt inhibits the reaction [9,10-Dimethyl-1,2-benzanthracene results in increased expression of NOTCH1 protein] (PMID 39214269)
- Doxorubicin promotes the reaction [1,2-Dihydroxybenzene-3,5-Disulfonic Acid Disodium Salt inhibits the reaction [9,10-Dimethyl-1,2-benzanthracene results in increased expression of NOTCH1 protein]] (PMID 39214269)
- 1,2-Dihydroxybenzene-3,5-Disulfonic Acid Disodium Salt inhibits the reaction [Ditiocarb results in increased phosphorylation of PLN protein] (PMID 16288776)
- 1,2-Dihydroxybenzene-3,5-Disulfonic Acid Disodium Salt inhibits the reaction [Ketoconazole results in increased expression of PRKN mRNA] (PMID 25787151)
- 1,2-Dihydroxybenzene-3,5-Disulfonic Acid Disodium Salt inhibits the reaction [Ketoconazole results in increased expression of PRKN protein] (PMID 25787151)
- 1,2-Dihydroxybenzene-3,5-Disulfonic Acid Disodium Salt inhibits the reaction [Norepinephrine results in increased phosphorylation of SHC1 protein alternative form] (PMID 19168439)
- 1,2-Dihydroxybenzene-3,5-Disulfonic Acid Disodium Salt inhibits the reaction [9,10-Dimethyl-1,2-benzanthracene results in decreased expression of TP53 protein] (PMID 39214269)
- 1,2-Dihydroxybenzene-3,5-Disulfonic Acid Disodium Salt promotes the reaction [Doxorubicin inhibits the reaction [9,10-Dimethyl-1,2-benzanthracene results in decreased expression of TP53 protein]] (PMID 39214269)
- Doxorubicin promotes the reaction [1,2-Dihydroxybenzene-3,5-Disulfonic Acid Disodium Salt inhibits the reaction [9,10-Dimethyl-1,2-benzanthracene results in decreased expression of TP53 protein]] (PMID 39214269)

Effects on cell and tissue processes:
- 1,2-Dihydroxybenzene-3,5-Disulfonic Acid Disodium Salt inhibits the reaction [9,10-Dimethyl-1,2-benzanthracene results in increased cell population proliferation], in Mammary Glands, Animal, Epithelial Cells (PMID 39214269)
- [Doxorubicin co-treated with 1,2-Dihydroxybenzene-3,5-Disulfonic Acid Disodium Salt] inhibits the reaction [9,10-Dimethyl-1,2-benzanthracene results in increased cell population proliferation], in Mammary Glands, Animal, Epithelial Cells (PMID 39214269)
- [Doxorubicin co-treated with 1,2-Dihydroxybenzene-3,5-Disulfonic Acid Disodium Salt] inhibits the reaction [9,10-Dimethyl-1,2-benzanthracene results in increased collagen fibril organization], in Mammary Glands, Animal (PMID 39214269)
- [9,10-Dimethyl-1,2-benzanthracene co-treated with 1,2-Dihydroxybenzene-3,5-Disulfonic Acid Disodium Salt] inhibits the reaction [Doxorubicin results in increased creatine kinase activity], in Serum (PMID 39214269)
- [9,10-Dimethyl-1,2-benzanthracene co-treated with 1,2-Dihydroxybenzene-3,5-Disulfonic Acid Disodium Salt] results in increased creatine kinase activity, in Serum (PMID 39214269)
- [[1,2-Dihydroxybenzene-3,5-Disulfonic Acid Disodium Salt co-treated with 9,10-Dimethyl-1,2-benzanthracene] results in increased detection of oxidative stress] which results in increased abundance of 4-hydroxy-2-nonenal, in Heart (PMID 39214269)
- 1,2-Dihydroxybenzene-3,5-Disulfonic Acid Disodium Salt inhibits the reaction [6-anilino-5,8-quinolinedione results in increased detection of oxidative stress], in Muscle, Smooth, Vascular, Cells, Cultured (PMID 10617604)
- 1,2-Dihydroxybenzene-3,5-Disulfonic Acid Disodium Salt inhibits the reaction [[9,10-Dimethyl-1,2-benzanthracene results in increased detection of oxidative stress] which results in decreased abundance of Glutathione], in Mammary Glands, Animal (PMID 39214269)
- 1,2-Dihydroxybenzene-3,5-Disulfonic Acid Disodium Salt inhibits the reaction [[9,10-Dimethyl-1,2-benzanthracene results in increased detection of oxidative stress] which results in increased abundance of 4-hydroxy-2-nonenal], in Mammary Glands, Animal (PMID 39214269)
- 1,2-Dihydroxybenzene-3,5-Disulfonic Acid Disodium Salt inhibits the reaction [[9,10-Dimethyl-1,2-benzanthracene results in increased detection of oxidative stress] which results in increased abundance of Malondialdehyde], in Mammary Glands, Animal (PMID 39214269)
- 1,2-Dihydroxybenzene-3,5-Disulfonic Acid Disodium Salt inhibits the reaction [[9,10-Dimethyl-1,2-benzanthracene results in increased detection of oxidative stress] which results in increased abundance of Reactive Oxygen Species], in Mammary Glands, Animal (PMID 39214269)
- 1,2-Dihydroxybenzene-3,5-Disulfonic Acid Disodium Salt promotes the reaction [Doxorubicin inhibits the reaction [[9,10-Dimethyl-1,2-benzanthracene results in increased detection of oxidative stress] which results in decreased abundance of Glutathione]], in Mammary Glands, Animal (PMID 39214269)
- 1,2-Dihydroxybenzene-3,5-Disulfonic Acid Disodium Salt promotes the reaction [Doxorubicin inhibits the reaction [[9,10-Dimethyl-1,2-benzanthracene results in increased detection of oxidative stress] which results in increased abundance of 4-hydroxy-2-nonenal]], in Mammary Glands, Animal (PMID 39214269)
- 1,2-Dihydroxybenzene-3,5-Disulfonic Acid Disodium Salt promotes the reaction [Doxorubicin inhibits the reaction [[9,10-Dimethyl-1,2-benzanthracene results in increased detection of oxidative stress] which results in increased abundance of Malondialdehyde]], in Mammary Glands, Animal (PMID 39214269)
- 1,2-Dihydroxybenzene-3,5-Disulfonic Acid Disodium Salt promotes the reaction [Doxorubicin inhibits the reaction [[9,10-Dimethyl-1,2-benzanthracene results in increased detection of oxidative stress] which results in increased abundance of Reactive Oxygen Species]], in Mammary Glands, Animal (PMID 39214269)
- [9,10-Dimethyl-1,2-benzanthracene co-treated with 1,2-Dihydroxybenzene-3,5-Disulfonic Acid Disodium Salt] inhibits the reaction [[Doxorubicin results in increased detection of oxidative stress] which results in decreased abundance of Glutathione], in Heart (PMID 39214269)
- [9,10-Dimethyl-1,2-benzanthracene co-treated with 1,2-Dihydroxybenzene-3,5-Disulfonic Acid Disodium Salt] inhibits the reaction [[Doxorubicin results in increased detection of oxidative stress] which results in increased abundance of 4-hydroxy-2-nonenal], in Heart (PMID 39214269)
- [9,10-Dimethyl-1,2-benzanthracene co-treated with 1,2-Dihydroxybenzene-3,5-Disulfonic Acid Disodium Salt] inhibits the reaction [[Doxorubicin results in increased detection of oxidative stress] which results in increased abundance of Malondialdehyde], in Heart (PMID 39214269)
- [9,10-Dimethyl-1,2-benzanthracene co-treated with 1,2-Dihydroxybenzene-3,5-Disulfonic Acid Disodium Salt] inhibits the reaction [[Doxorubicin results in increased detection of oxidative stress] which results in increased abundance of Reactive Oxygen Species], in Heart (PMID 39214269)
- [9,10-Dimethyl-1,2-benzanthracene co-treated with 1,2-Dihydroxybenzene-3,5-Disulfonic Acid Disodium Salt] results in increased detection of oxidative stress, in Heart (PMID 39214269)
- [[9,10-Dimethyl-1,2-benzanthracene co-treated with 1,2-Dihydroxybenzene-3,5-Disulfonic Acid Disodium Salt] results in increased detection of oxidative stress] which results in decreased abundance of Glutathione, in Heart (PMID 39214269)
- [[9,10-Dimethyl-1,2-benzanthracene co-treated with 1,2-Dihydroxybenzene-3,5-Disulfonic Acid Disodium Salt] results in increased detection of oxidative stress] which results in increased abundance of Malondialdehyde, in Heart (PMID 39214269)
- [[9,10-Dimethyl-1,2-benzanthracene co-treated with 1,2-Dihydroxybenzene-3,5-Disulfonic Acid Disodium Salt] results in increased detection of oxidative stress] which results in increased abundance of Reactive Oxygen Species, in Heart (PMID 39214269)
- Doxorubicin promotes the reaction [1,2-Dihydroxybenzene-3,5-Disulfonic Acid Disodium Salt inhibits the reaction [[9,10-Dimethyl-1,2-benzanthracene results in increased detection of oxidative stress] which results in decreased abundance of Glutathione]], in Mammary Glands, Animal (PMID 39214269)
- Doxorubicin promotes the reaction [1,2-Dihydroxybenzene-3,5-Disulfonic Acid Disodium Salt inhibits the reaction [[9,10-Dimethyl-1,2-benzanthracene results in increased detection of oxidative stress] which results in increased abundance of Malondialdehyde]], in Mammary Glands, Animal (PMID 39214269)
- 1,2-Dihydroxybenzene-3,5-Disulfonic Acid Disodium Salt inhibits the reaction [Phenylephrine results in increased glutathione metabolic process], in Myocytes, Cardiac, Cells, Cultured (PMID 21140131)
- [1,2-Dihydroxybenzene-3,5-Disulfonic Acid Disodium Salt results in increased glutathione metabolic process] which results in decreased abundance of Glutathione, in Myocytes, Cardiac, Cells, Cultured (PMID 21140131)
- [1,2-Dihydroxybenzene-3,5-Disulfonic Acid Disodium Salt co-treated with Doxorubicin] inhibits the reaction [9,10-Dimethyl-1,2-benzanthracene results in increased inflammatory response], in Mammary Glands, Animal (PMID 39214269)
- [1,2-Dihydroxybenzene-3,5-Disulfonic Acid Disodium Salt co-treated with 9,10-Dimethyl-1,2-benzanthracene] inhibits the reaction [Doxorubicin results in increased lactate dehydrogenase activity], in Serum (PMID 39214269)
- [9,10-Dimethyl-1,2-benzanthracene co-treated with 1,2-Dihydroxybenzene-3,5-Disulfonic Acid Disodium Salt] results in increased lactate dehydrogenase activity, in Serum (PMID 39214269)
- [9,10-Dimethyl-1,2-benzanthracene co-treated with 1,2-Dihydroxybenzene-3,5-Disulfonic Acid Disodium Salt] inhibits the reaction [Doxorubicin results in increased L-aspartate:2-oxoglutarate aminotransferase activity], in Serum (PMID 39214269)
- [9,10-Dimethyl-1,2-benzanthracene co-treated with 1,2-Dihydroxybenzene-3,5-Disulfonic Acid Disodium Salt] results in increased L-aspartate:2-oxoglutarate aminotransferase activity, in Serum (PMID 39214269)
- 1,2-Dihydroxybenzene-3,5-Disulfonic Acid Disodium Salt inhibits the reaction [9,10-Dimethyl-1,2-benzanthracene results in increased necrotic cell death], in Mammary Glands, Animal (PMID 39214269)
- 1,2-Dihydroxybenzene-3,5-Disulfonic Acid Disodium Salt inhibits the reaction [Ketoconazole results in increased positive regulation of apoptotic process], in Myocytes, Cardiac, Cells, Cultured (PMID 25787151)
- 1,2-Dihydroxybenzene-3,5-Disulfonic Acid Disodium Salt inhibits the reaction [Norepinephrine results in increased positive regulation of DNA biosynthetic process], in Aorta, Tunica Media (PMID 14656924)
- 1,2-Dihydroxybenzene-3,5-Disulfonic Acid Disodium Salt inhibits the reaction [Norepinephrine results in increased positive regulation of DNA biosynthetic process], in Aorta, Adventitia (PMID 14656924)
- 1,2-Dihydroxybenzene-3,5-Disulfonic Acid Disodium Salt results in increased positive regulation of DNA biosynthetic process, in Aorta, Tunica Media (PMID 14656924)
- 1,2-Dihydroxybenzene-3,5-Disulfonic Acid Disodium Salt inhibits the reaction [Norepinephrine results in increased positive regulation of reactive oxygen species biosynthetic process], in Aorta, Tunica Media (PMID 14656924)
- 1,2-Dihydroxybenzene-3,5-Disulfonic Acid Disodium Salt inhibits the reaction [Norepinephrine results in increased positive regulation of reactive oxygen species biosynthetic process], in Aorta, Adventitia (PMID 14656924)
- 1,2-Dihydroxybenzene-3,5-Disulfonic Acid Disodium Salt inhibits the reaction [Phenylephrine results in increased positive regulation of reactive oxygen species biosynthetic process], in Aorta, Thoracic, Muscle, Smooth, Vascular, Cells, Cultured (PMID 14656924)
- 1,2-Dihydroxybenzene-3,5-Disulfonic Acid Disodium Salt results in decreased positive regulation of reactive oxygen species biosynthetic process, in Aorta, Tunica Media (PMID 14656924)
- 1,2-Dihydroxybenzene-3,5-Disulfonic Acid Disodium Salt inhibits the reaction [Norepinephrine results in increased positive regulation of translation], in Aorta, Tunica Media (PMID 14656924)
- 1,2-Dihydroxybenzene-3,5-Disulfonic Acid Disodium Salt inhibits the reaction [Norepinephrine results in increased positive regulation of translation], in Aorta, Adventitia (PMID 14656924)
- 1,2-Dihydroxybenzene-3,5-Disulfonic Acid Disodium Salt inhibits the reaction [Iron-Dextran Complex promotes the reaction [Phenylephrine results in increased positive regulation of vasoconstriction]], in Mesenteric Arteries (PMID 28700905)
- 1,2-Dihydroxybenzene-3,5-Disulfonic Acid Disodium Salt inhibits the reaction [tributyltin promotes the reaction [Phenylephrine results in increased positive regulation of vasoconstriction]], in Mesenteric Arteries (PMID 26873547)
- 1,2-Dihydroxybenzene-3,5-Disulfonic Acid Disodium Salt inhibits the reaction [4-hydroxy-2-nonenal results in increased reactive oxygen species metabolic process], in PC12 Cells (PMID 24291486)
- 1,2-Dihydroxybenzene-3,5-Disulfonic Acid Disodium Salt inhibits the reaction [[Indigo Carmine results in increased reactive oxygen species metabolic process] which results in increased abundance of Reactive Oxygen Species], in Aorta, Myocytes, Smooth Muscle, Cells, Cultured (PMID 21860752)
- 1,2-Dihydroxybenzene-3,5-Disulfonic Acid Disodium Salt inhibits the reaction [Indigo Carmine inhibits the reaction [Phenylephrine results in increased vasoconstriction]], in Aorta (PMID 21860752)
- 1,2-Dihydroxybenzene-3,5-Disulfonic Acid Disodium Salt inhibits the reaction [Mercuric Chloride promotes the reaction [Phenylephrine results in increased vasoconstriction]], in Aorta, Thoracic (PMID 31415774)
